Schematic of the predicted signalling pathways for HagB-induced MMP production in dendritic cells
HBD3 alters matrix metalloproteinase production in human dendritic cells exposed to Porphyromonas gingivalis hemagglutinin B (HagB). Monica Raina, et al. J Periodontol. ;89(3):361-369. PMC5858571, Figure 4

A schematic of the predicted signalling pathways for HagB-induced MMP production in dendritic cells. HagB provides activating signals to CD14 and activin receptors and stimulates the production of MMP1, MMP2, MMP3, MMP7, MMP9, MMP10, MMP12, and MMP13 via activation of MYD88/TRAF6 and SHC1/ERK pathways, respectively. Both activin and CD14 signals converge at the activation of MAPKs, AKT and PKC to activate the transcription factors NFKB, AP1, SP1, NFAT, CTNNB1 and HIF1A which transcribes different MMPs. HBD3 exerts an inhibitory effect on dendritic cells. It binds to G-protein coupled receptors CCR2B and CCR6, which stimulate Gi and Gq respectively and activate LYN/SYK/PLC/PKC-DAG pathway converging at the activation of AKT, NFKB and NFAT. HBD3 also negatively regulates the matrix metalloproteinases by inhibiting CD14, CD40, and IFNG receptors. The dotted red lines in the figure indicate inhibitory links and dotted fluorescent green lines indicate activation links. Downstream effects (activation links) of each transcription factor are shown by unique colored solid lines.

Text mining of the figure suggests these Homo sapiens genes: CD14, CD40, CCR6, TRAF6, MYD88, SMAD2, SMAD3, SHC1, JAK1, JAK2, IRAK1, RAF1, IRS1, IRS2, PLCB1, LYN, SYK, PLCG1, PLCG2, NFKB1, SP1, ELK1, ATF2, CREB1, CTNNB1, HIF1A, STAT1, CEBPB, MMP13, MMP10, MMP7, MMP12, MMP1, MMP2, MMP3, MMP9
